heme d1 biosynthesis (MetaCyc pathway; reactions matched in BKMS-react)

1. siroheme = 12,18-didecarboxysiroheme + 2 CO2
   enzyme: siroheme decarboxylase (EC 4.1.1.111)
   note: natural substrates
   ids: MetaCyc RXN-15805; BRENDA BR51140
2. Dihydro-heme d1 + Acceptor <=> Heme d1 + Reduced acceptor
   enzyme: no enzyme assigned;  (EC 1.1.1)
   note: natural substrates, generic
   ids: MetaCyc RXN-15807
3. S-adenosyl-L-methionine + 12,18-didecarboxysiroheme + H2O = pre-heme d1 + 5'-deoxyadenosine + L-methionine + propanoate + H+
   enzyme:  (EC 1.2.98)
   note: natural substrates
   ids: MetaCyc RXN-15806
Gene names in square brackets are Swiss-Prot proteins with that EC number.